Curated model of A. baumannii ATCC 19606 (BioModels MODEL2406250008): Glucosinolate biosynthesis
Organism: Acinetobacter baumannii ATCC 19606 = CIP 70.34 = JCM 6841
3 reactions and 1 gene.

1. L-Leucine:2-oxoglutarate aminotransferase, EC 2.6.1.6, 2.6.1.42, 2.6.1.67
   4-Methyl-2-oxopentanoate + L-Glutamate <=> 2-Oxoglutarate + L-Leucine  (cytoplasm)
   Genes: PROKKA_01760

2. L-Valine:2-oxoglutarate aminotransferase, EC 2.6.1.6, 2.6.1.42
   3-Methyl-2-oxobutanoic acid + L-Glutamate <=> 2-Oxoglutarate + L-Valine  (cytoplasm)
   Genes: PROKKA_01760

3. L-Isoleucine:2-oxoglutarate aminotransferase, EC 2.6.1.42
   L-Isoleucine + 2-Oxoglutarate <=> (S)-3-Methyl-2-oxopentanoic acid + L-Glutamate  (cytoplasm)
   Genes: PROKKA_01760